Type: protein
Organism: Homo sapiens

Targets:
1. [this protein] stabilizes EGFR by polyubiquitination. PMID 36841821
2. [this protein] stabilizes BIRC3 by ubiquitination. PMID 27248820
3. [this protein] increases the expression of IRAK1 by ubiquitination. PMID 17997719
4. [this protein] up-regulates the activity of MDM4 by ubiquitination. PMID 29523541
5. [this protein] destabilizes HPD by ubiquitination. PMID 31537781

Regulator: PELI1
Identifier: Q96FA3
Protein name: E3 ubiquitin-protein ligase pellino homolog 1